Enzyme: lipopolysaccharide heptosyltransferase III
EC 2.4.99.25
Class: Transferases > Glycosyltransferases > Transferring other glycosyl groups
Systematic name: ADP-L-glycero-beta-D-manno-heptose:an alpha-Hep-(1->3)-4-O-phospho-alpha-Hep-(1->5)-[alpha-Kdo-(2->4)]-alpha-Kdo-(2->6)-[lipid A] heptoseI 7-alpha-heptosyltransferase
Also called: waaQ (gene name); rfaQ (gene name)

## Reaction
ADP-L-glycero-beta-D-manno-heptose + an alpha-Hep-(1->3)-4-O-phospho-alpha-Hep-(1->5)-[alpha-Kdo-(2->4)]-alpha-Kdo-(2->6)-[lipid A] = ADP + an alpha-Hep-(1->7)-alpha-Hep-(1->3)-4-O-phospho-alpha-Hep-(1->5)-[alpha-Kdo-(2->4)]-alpha-Kdo-(2->6)-[lipid A]

## Reactions in KEGG
ADP-L-glycero-beta-D-manno-heptose + G13208 <=> ADP + G13209 (R13005)

## Substrates
ADP-L-glycero-beta-D-manno-heptose; alpha-Hep-(1->3)-4-O-phospho-alpha-Hep-(1->5)-[alpha-Kdo-(2->4)]-alpha-Kdo-(2->6)-[lipid A]

## Products
ADP; alpha-Hep-(1->7)-alpha-Hep-(1->3)-4-O-phospho-alpha-Hep-(1->5)-[alpha-Kdo-(2->4)]-alpha-Kdo-(2->6)-[lipid A]

## Comment
The enzyme catalyses a glycosylation step in the biosynthesis of the inner core oligosaccharide of the lipopolysaccharide (endotoxin) of some Gram-negative bacteria.

## Orthologs
lipopolysaccharide heptosyltransferase III (waaQ, rfaQ, K02849): E. coli waaQ

## History
EC 2.4.99.25 created 2022

## References
Mudapaka J and Taylor EA. Cloning and characterization of the Escherichia coli Heptosyltransferase III: Exploring substrate specificity in lipopolysaccharide core biosynthesis. FEBS Lett 589:1423-9 (2015) PMID:25957775
